Left side:
- all-trans-4-oxoretinoate: CHEBI:134186; formula C20H25O3, charge -1; SMILES CC1=C(/C=C/C(C)=C/C=C/C(C)=C/C(=O)[O-])C(C)(C)CCC1=O
- UDP-alpha-D-glucuronate [UDP-α-D-glucuronate(3−)]: CHEBI:58052; formula C15H19N2O18P2, charge -3; SMILES O=C([O-])[C@H]1O[C@H](OP(=O)([O-])OP(=O)([O-])OC[C@H]2O[C@@H](n3ccc(=O)[nH]c3=O)[C@H](O)[C@@H]2O)[C@H](O)[C@@H](O)[C@@H]1O
Right side:
- all-trans-4-oxoretinoate 1-O-(beta-D-glucuronate) [1-O-(4-oxoretinoyl)-β-D-glucuronate]: CHEBI:139185; formula C26H33O9, charge -1; SMILES CC1=C(/C=C/C(C)=C/C=C/C(C)=C/C(=O)O[C@@H]2O[C@H](C(=O)[O-])[C@@H](O)[C@H](O)[C@H]2O)C(C)(C)CCC1=O
- UDP [UDP(3−)]: CHEBI:58223; formula C9H11N2O12P2, charge -3; SMILES O=c1ccn([C@@H]2O[C@H](COP(=O)([O-])OP(=O)([O-])[O-])[C@@H](O)[C@H]2O)c(=O)[nH]1
Reaction SMILES (left to right): CC1=C(/C=C/C(C)=C/C=C/C(C)=C/C(=O)[O-])C(C)(C)CCC1=O.O=C1C=CN([C@@H]2O[C@H](COP(=O)([O-])OP(=O)([O-])O[C@H]3O[C@H](C(=O)[O-])[C@@H](O)[C@H](O)[C@H]3O)[C@@H](O)[C@H]2O)C(=O)N1>>CC1=C(/C=C/C(C)=C/C=C/C(C)=C/C(=O)O[C@@H]2O[C@H](C(=O)[O-])[C@@H](O)[C@H](O)[C@H]2O)C(C)(C)CCC1=O.O=C1C=CN([C@@H]2O[C@H](COP(=O)([O-])OP(=O)([O-])[O-])[C@@H](O)[C@H]2O)C(=O)N1
Status: approved, chemically balanced.

Literature: PMID:10702251

These participants make up RHEA:55784: all-trans-4-oxoretinoate + UDP-alpha-D-glucuronate = all-trans-4-oxoretinoate 1-O-(beta-D-glucuronate) + UDP
Gene Ontology function: GO:0015020 glucuronosyltransferase activity
Specific form of: alcohol glucuronate acceptor + UDP-alpha-D-glucuronate = a beta-D-glucuronoside + UDP + H(+) (RHEA:63692)
